# SLC33A1, solute carrier family 33 (acetyl-CoA transporter), member 1 (Homo sapiens)

Lipid-related gene in the LIPID MAPS Proteome Database (LMP004676). Gene ID 9197. UniProt O00400.

Synonyms: ACATN; AT-1; AT1; CCHLND; SPG42
Map Location: 3q25.31
Summary: The protein encoded by this gene is required for the formation of O-acetylated (Ac) gangliosides. The encoded protein is predicted to contain 6 to 10 transmembrane domains, and a leucine zipper motif in transmembrane domain III. Defects in this gene have been reported to cause spastic paraplegia autosomal dominant type 42 (SPG42) in one Chinese family, but not in similar patients of European descent. Two transcript variants encoding the same protein have been found for this gene. [provided by RefSeq, Jul 2010]
Disease: Congenital cataracts, hearing loss, and neurodegeneration (CCHLND) [MIM
Disease: Spastic paraplegia 42, autosomal dominant (SPG42) [MIM
Function: Probable acetyl-CoA transporter necessary for O- acetylation of gangliosides.
Similarity: Belongs to the SLC33A transporter family.
Subcellular Location: Endoplasmic reticulum membrane ; Multi-pass membrane protein .
Tissue Specificity: Ubiquitous. Detected in heart, brain, placenta, lung, liver, skeletal muscle, kidney and pancreas. With strongest signals in pancreas.
KEGG pathways: Glycosphingolipid biosynthesis - ganglio series; Metabolic pathways
Reactome pathways: Transport of vitamins, nucleosides, and related molecules
GO function: acetyl-CoA transporter activity (TAS)
GO process: acetyl-CoA transport (TAS); cell death (IEA); transmembrane transport (TAS); transport (TAS)
GO component: endoplasmic reticulum membrane (TAS); Golgi membrane (TAS); integral component of plasma membrane (TAS); membrane (IDA)
Domains: Acetyl-coenzyme A transporter 1; AmpG-like permease/Acetyl-coenzyme A transporter 1